Pathway figure: Multiple modes of AOAA’s action in cancer cells
Paper: International Union of Basic and Clinical Pharmacology. CII: Pharmacological Modulation of H2S Levels: H2S Donors and H2S Biosynthesis Inhibitors. Csaba Szabo, et al. Pharmacol Rev. 2017 Oct;69(4):497-564. PMC5629631, F23
Automatic matches of the figure's words to Homo sapiens gene names (unchecked): CBS, CAT, GOT1, GOT2

Caption: Multiple modes of AOAA’s action in cancer cells. By directly inhibiting CBS and CSE activity, by suppressing H2S formation through the 3-MST pathway via inhibition of CAT, and by inhibiting a variety of transaminases (including GOT1, a key enzyme of the malate/aspartate shuttle), AOAA acts as an inducer of “synthetic lethality” in cancer cells. CBS-derived and 3-MST-derived H2S supports mitochondrial electron transport and cancer cell bioenergetics by donating electrons at complex II, by stimulating ATP synthase, and by inhibiting intramitochondrial adenyl cyclase (this latter effect is not shown on this scheme). By inhibiting CBS and CAT, AOAA suppresses this bioenergetic pathway. The malate-aspartate shuttle translocates electrons that are produced in glycolysis across the semipermeable inner membrane of the mitochondrion to support oxidative phosphorylation. These electrons enter the electron transport chain at complex I. The shuttle system is required because the mitochondrial inner membrane is impermeable to NADH (a primary reducing equivalent of the electron transport chain). In humans, the cytoplasmic enzyme (GOT1) is one of the key enzymes in the malate shuttle: it functions to catalyze the interconversion of aspartate and α-ketoglutarate to oxaloacetate and glutamate using pyridoxal phosphate as a cofactor. By inhibiting GOT, AOAA reduces the transfer of electron donors to the mitochondria, thereby suppressing cancer cell bioenergetics. By the simultaneous inhibition of H2S production and various transaminases, AOAA interferes with key pathways of cancer cell mitochondrial function.
